Ganglioside GM1b(d20:0)
=======================

SwissLipids class SLM:000758524.
Synonyms: N-acetyl-alpha-neuraminosyl-(2->3)-beta-D-galactosyl-(1->3)-N-acetyl-beta-D-galactosaminyl-(1->4)-beta-D-galactosyl-(1->4)-beta-D-glucosyl-(1<->1')-ceramide(d20:0)(1-)
Parent class: Ganglioside GM1b
Formula: C58H101N3O31R
SMILES: O[C@H]1[C@H]([C@H](O[C@H]([C@@H]1O)O[C@@H]2[C@H](O[C@@H](OC[C@@H]([C@@H](CCCCCCCCCCCCCCCCC)O)NC(*)=O)[C@@H]([C@H]2O)O)CO)CO)O[C@H]3[C@@H]([C@H]([C@@H](O)[C@H](O3)CO)O[C@H]4[C@@H]([C@@H](O[C@]5(O[C@]([C@@H]([C@H](C5)O)NC(C)=O)([C@@H]([C@H](O)CO)O)[H])C([O-])=O)[C@H]([C@H](O4)CO)O)O)NC(C)=O
ChEBI: CHEBI:141680
Lipid structures in the class: 85